One subsystem of iLF82_1304, a genome-scale metabolic model of Escherichia coli LF82: 2 reactions and 2 genes.

reaction | equation | compartment | EC | gene rule | PMID
Alcohol dehydrogenase Propanal | H+ + NADH + Propanal ⇌ NAD+ + 1-Propanol | cytosol | 1.1.1.202, 1.1.1.21, 1.1.1.2, 1.1.1.1, 1.1.1.51 | LF82_344 | -
Methylmalonate-semialdehyde dehydrogenase (propanol) | CoA + NAD+ + Propanal ⇌ H+ + NADH + Propanoyl-CoA | cytosol | 1.2.1.87 | LF82_343 | -

Genes: LF82_344, LF82_343

Subsystem: 1 2 Propanediol Catabolism